Pathway: GMP biosynthesis
Organism: Parastagonospora nodorum (strain SN15 / ATCC MYA-4574 / FGSC 10173) (Glume blotch fungus) (Phaeosphaeria nodorum)

Class: Purine metabolism

Sub-pathway: GMP from XMP (L-Gln route)
Step 1 of 1: GMP synthase [glutamine-hydrolyzing], gene GUA1, UniProt Q0UHC4, EC 6.3.5.2
  XMP + L-glutamine + ATP + H2O = GMP + L-glutamate + AMP + diphosphate + 2 H(+) [RHEA:11680]
  Cofactors: Mg(2+)
  Location: Cytoplasm, cytosol
  Function: Catalyzes the conversion of xanthine monophosphate (XMP) to GMP in the presence of glutamine and ATP through an adenyl-XMP intermediate.
  Evidence for the pathway: by similarity
